Possible Homo sapiens genes, matched automatically to the figure's text: IRF9, NOD1, NOD2, MYD88, CGAS, IRF3, MYC, RIPK2

Caption: The intratumoral microbiota reshape the TME via complex interactions with major immune signaling pathways, such as IFN, STING, TLR, and NF-κB. a IFN signaling The microbial metabolite TMAO enhances antitumor immune responses through activation of the the type I interferon (IFN-γ) signaling, while Eudoraea in melanoma enhances antitumor immunity through the IFN-γ signaling. b STING signaling A. muciniphil synthesizes c-di-AMP to stimulate the STING/IRF3/type I interferon axis, thereby augmenting ICB responsiveness in melanoma; Bifidobacterium activates STING through cGAS recognition, thereby facilitating immunotherapy. c TLR signaling F. nucleatum activates AKT and NF-κB signaling by acting on TLR4; LPS similarly interacts with TLR4 receptors, amplifying NF-κB signal transduction and reinforcing antitumor therapeutic efficacy. d NF-κB signaling Porphyromonas gingivalis stimulates the IRAK/NF-κB cascade while concurrently elevating NOD1/2 signaling pathway, upregulates PD-1 in prostate cancer, and enhances antitumor immunity. Moreover, F. nucleatum can also cause immune rejection by activating NF-κB. Created with BioRender.com
Paper: Intratumoral microbiota remodeling of the tumor microenvironment impact solid tumor immunotherapy. Jiawen Jia, et al. Cell Death Dis. 2026 Dec;17(1). PMC12828053, F3
Pathway figure: Intratumoral microbiota affects immunotherapy-related regulatory pathways in solid tumors
